KCNN2 (Homo sapiens): relations recorded in Comparative Toxicogenomics Database
Gene-to-gene relations here were derived automatically, often by joining two papers through a shared chemical. They need not mean that one gene acts on the other.

KCNN2 has its expression controlled by NOG [PMID 27188386].
KCNN2 has its state changed by CXCL8 [PMID 25435355, 28238931]; HSPA1A [PMID 25435355, 31730894].
KCNN2 is affected by (-)-demecolcine [PMID 23649840]; 17beta-hydroxy-5alpha-androstan-3-one [PMID 29581250]; 2,3,7,8-tetrachlorodibenzodioxine [PMID 21802500, 22298810]; Arsenic Trioxide [PMID 26705709]; CGP 52608 [PMID 28238834]; Ca ++ [PMID 17486140]; Resveratrol [PMID 23557933]; S-(1,2-dichlorovinyl)-L-cysteine [PMID 35811015]; Vincristine [PMID 23649840]; aflatoxin B1 [PMID 19770486, 25378103, 27153756]; all-trans-retinoic acid [PMID 33167477]; arsenite(3-) [PMID 23974009]; benzo[a]pyrene [PMID 21802500, 25435355, 27901495]; benzo[a]pyrene diol epoxide I [PMID 20382639]; bisphenol A [PMID 24586524, 28079927, 29275510, 29552716, 34947998]; calcitriol [PMID 21592394]; celastrol [PMID 17010675]; cytarabine [PMID 21198554]; dorsomorphin [PMID 27188386]; doxorubicin [PMID 28940058, 29803840]; entinostat [PMID 26272509, 27188386]; etoposide [PMID 29397400]; gedunin [PMID 17010675]; lipopolysaccharide [PMID 35811015]; methylmercury chloride [PMID 28001369].
KCNN2 is affected by phenylmercury acetate [PMID 26272509, 27188386]; silicon dioxide [PMID 23806026]; sunitinib [PMID 31533062]; testosterone [PMID 21592394]; tubocurarine [PMID 9287325, 10696100, 10991935, 15868189]; urethane [PMID 28818685]; valproic acid [PMID 23179753, 25716160, 25979313, 26272509, 27188386, 28001369 and 1 more].
KCNN2 is in a complex with RORA.